MNXR114447: aurachin B dehydrogenase

Reaction: aurachin B + H(+) + H2O = 3,4-dihydroxy-2-methyl-4-[(2E,6E)-farnesyl]-3,4-dihydroquinoline 1-oxide
Mass and charge balanced.
Compounds:
- aurachin B (MNXM148093; chebi:90784), C25H32NO2, charge -1, SMILES CC(C)=CCC/C(C)=C/CC/C(C)=C/CC1=C([O-])C(C)=[N+]([O-])C2=C1C=CC=C2
- H(+) (MNXM1; mnx:PROTON), H, charge 1, SMILES [H+]
- H2O (WATER; mnx:WATER), H2O, charge 0, SMILES [H]O[H]
- 3,4-dihydroxy-2-methyl-4-[(2E,6E)-farnesyl]-3,4-dihydroquinoline 1-oxide (MNXM162452; chebi:90786), C25H35NO3, charge 0, SMILES CC(C)=CCC/C(C)=C/CC/C(C)=C/CC1(O)C2=C(C=CC=C2)[N+]([O-])=C(C)C1O
EC numbers: 1.1.1.394 (aurachin B dehydrogenase)

The same reaction in each source database:
- KEGG R11148: Aurachin B + H2O <=> 3,4-Dihydroxy-2-methy-4-[(2E,6E)-farnesyl]-3,4-dihydroquinoline 1-oxide
- MetaCyc RXN-17336: 3,4-dihydroxy-2-methyl-4-farnesyl-3H-quinolin-1-ium-1-olate => aurachin B + H2O
- Rhea 48724: aurachin B + H2O + H(+) = 3,4-dihydroxy-2-methyl-4-[(2E,6E)-farnesyl]-3,4-dihydroquinoline 1-oxide
- ModelSEED rxn46554: 3,4-dihydroxy-2-methyl-4-farnesyl-3H-quinolin-1-ium-1-olate = H2O + H+ + aurachin B
